ModelSEED model template for microbial. Each reaction is followed by the functional roles that bring it into a model.

O2 + beta-Carotene <=> 2 Retinal (rxn00025; conditional)
H2O + NAD + Retinal <=> NADH + 2 H+ + Tretin M (rxn01529; conditional)
UDPglucuronate + Tretin M <=> UDP + Retinoyl glucuronide (rxn02078; conditional)
Bathorhodopsin <=> Lumirhodopsin (rxn03415; gapfilling)
Lumirhodopsin <=> Metarhodopsin (rxn04144; gapfilling)
NAD + 9-cis-Retinol <=> NADH + H+ + 9-cis-Retinal (rxn11893; conditional)
  requires: 11-cis-retinol dehydrogenase (EC 1.1.1.315)
H2O + O2 + 9-cis-Retinal <=> H2O2 + H+ + 9-cis-Retinoic acid (rxn11895; conditional)
NADP + 9-cis-Retinol <=> NADPH + H+ + 9-cis-Retinal (rxn11894; gapfilling)
H2O + NAD + 9-cis-Retinal <=> NADH + 2 H+ + 9-cis-Retinoic acid (rxn11896; conditional)
NAD + Retinol <=> NADH + H+ + Retinal (rxn01530; conditional)
  requires: alcohol dehydrogenase (EC 1.1.1.1) OR retinol dehydrogenase (EC 1.1.1.105)
H2O + O2 + Retinal <=> H2O2 + H+ + Tretin M (rxn01531; conditional)
NADPH + O2 + H+ + Tretin M <=> H2O + NADP + all-trans-18-Hydroxyretinoic acid (rxn11900; conditional)
  requires: unspecific monooxygenase (EC 1.14.14.1)
Palmitoyl-CoA + Retinol <=> CoA + Retinol palmitate (rxn01701; conditional)
H2O + Retinol palmitate <=> H+ + Palmitate + Retinol (rxn01702; conditional)
Retinol + Acyl-CoA <=> CoA + Retinyl ester (rxn06160; conditional)
H2O + Retinyl ester <=> Carboxylic acid + 11-cis-Retinol (rxn11898; conditional)
NADP + 11-cis-Retinol <=> NADPH + H+ + 11-cis-Retinal (rxn11891; gapfilling)
NADH + H+ + 11-cis-Retinal <=> NAD + 11-cis-Retinol (rxn02183; gapfilling)
Palmitoyl-CoA + 11-cis-Retinol <=> CoA + 11-cis-Retinyl palmitate (rxn11892; conditional)
H2O + 11-cis-Retinyl palmitate <=> H+ + Palmitate + 11-cis-Retinol (rxn02184; conditional)
11-cis-Retinol + Palmitoylphosphatidylcholine <=> 11-cis-Retinyl palmitate + 3-Lysolecithin (rxn11899; conditional)
NADP + Retinol <=> NADPH + H+ + Retinal (rxn11890; gapfilling)
Retinal <=> Iodopsin + hn (rxn15305; gapfilling)
Retinol + Lecithin <=> 3-Lysolecithin + Retinyl ester (rxn11897; conditional)
NADPH + O2 + H+ + Tretin M <=> H2O + NADP + all-trans-5,6-Epoxyretinoic acid (rxn11901; conditional)
  requires: unspecific monooxygenase (EC 1.14.14.1)
NADPH + O2 + H+ + Tretin M <=> H2O + NADP + all-trans-4-Hydroxyretinoic acid (rxn11902; conditional)
  requires: unspecific monooxygenase (EC 1.14.14.1)

These steps belong to the pathway Retinol metabolism.